Ortholog: cystatin-F
KEGG ortholog K13903
Symbol: CST7

## Functional classification
  KEGG Orthology (KO) > Brite Hierarchies > Protein families: metabolism > Peptidases and inhibitors
  Peptidases and inhibitors > Peptidase inhibitors > Family I25: cystatin family

## Genes in model organisms
  Homo sapiens (human): CST7
  Mus musculus (house mouse): Cst7
  Rattus norvegicus (rat): Cst7
  Danio rerio (zebrafish): cst7

## Cross-references
  GO: 0004869

## References
  Halfon S et al. Leukocystatin, a new Class II cystatin expressed selectively by hematopoietic cells. J Biol Chem 273:16400-8 (1998) PMID:9632704
  Kordis D and Turk V. Phylogenomic analysis of the cystatin superfamily in eukaryotes and prokaryotes. BMC Evol Biol 9:266 (2009) doi:10.1186/1471-2148-9-266
